SynGO synapse annotation of Syt12
Organism: Mus musculus
Type: Gene Ontology causal activity model
Rationale: Fig 7A and D: Representative traces of mossy fibre field-EPSPs (fEPSPs) before (trace 1) and after (trace 2) induction of mossy fibre LTP in acute slices from littermate WT, Syt12 S97A KI and Syt12 KO mice. mfLTP was induced by two 25 Hz/5 s stimulus trains separated by 20 s and applied in the presence of the NMDA-receptor antagonist d-APV (50 μm) that was washed out immediately after induction. After each individual mfLTP experiment, the slice was exposed to 1 μm DCG-IV, a group II mGluR agonist, to determine the relative contribution of mossy fibre synaptic inputs to the fEPSP. Figure 7B and E: Mossy fibre fEPSP amplitudes plotted as a function of time before and after mfLTP induction (arrow). Syt12 S97A KI and Syt12 KO mice show a reduction in EPSP amplitude relative to WT. Figure C and F: Distributions for the magnitude of LTP observed in each genotype were plotted. Significant reduction (~50%) in the magnitude of mfLTP was seen for both Syt12 S97A KI and Syt12 KO mice. In order to limit the contribution of the population of action potentials in the results, the paper conducted whole-cell recording experiments to check for the effect of Syt12 mutation. Representative traces are displayed in Figure 8A. Figure 8 B and C: Mossy fibre NMDA-receptor EPSC amplitudes plotted as a function of time before and after mfLTP induction display a reduction in the Syt12 S97A KI condition. Distribution of mfLTP magnitude demonstrated a ~50% reduction in the magnitude of mfLTP for Syt12 S97A KI condition. Figure 8D: Consistent with its presynaptic expression, mfLTP in WT mice was associated with a decrease in PPR, whereas mfLTP was not accompanied by a significant change in PPR in Syt12 S97A KI mice. Since the effects of Syt12 KO and Syt12 S97A KI were similar on the magnitude of mossy fibre LTP, the paper proposes that phosphorylation of Syt12 may be required for the expression of LTP in mossy fibres.. Experimental description: Syt12 S97A KI and Syt12 KO mice were generated using homologous recombination in embryonic stem cells targeting exon 4 of the Syt12 gene. Syt12 S97A KI = A ~15 kb genomic clone containing exon 4 up to the 3' untranslated region (UTR) was isolated using a 32P-labeled probe for exon 4 of Syt12, which was amplified with primers YJ0601 (GCTGTCACCTAGCGATGGTGCC) and YJ0602 (CACGATCTGT TCGTCTGGCAGC). The targeting vector contained a Ser-97-Ala mutation in exon 4, and exon 4 - 6 were flanked with loxP sites for Cre recombination; neomycin resistance gene flanked by frt sites was introduced at a nonconserved region between exon 5 and 6, and a diphtheria toxin (DT) expressing cassette was inserted at the end of 3' UTR. Syt12 KO = Flp recombinase transgenic mice were used to remove the neomycin resistance cassette for Syt12 S97A KI, followed by breeding to protamine-Cre transgenic mice to generate constitutive Syt12 KO. Homologous recombination was achieved by electroporation of the linearized targeting construct in R1 embryonic stem cells and positive clones were isolated by drug selection and screened by Southern blotting and PCR genotyping. Clones with confirmed homologous recombination were then injected into C57BL/6 blastocysts
Gene products: Syt12

Annotated activities:
1. activity of Syt12 [PMID 23739973]
   part of: presynaptic modulation of chemical synaptic transmission (occurs in hippocampal formation) [PMID 23739973]
2. activity of Syt12 [PMID 23739973]
   part of: presynaptic modulation of chemical synaptic transmission (occurs in hippocampal mossy fiber to CA3 synapse) [PMID 23739973]